Ferrienterobactin-binding periplasmic protein (fepB, PA4159)

Organism: Pseudomonas aeruginosa PAO1
Location: Periplasm
General function: Involved in binding
Specific function: Binds ferrienterobactin; part of the binding-protein- dependent transport system for uptake of ferrienterobactin